# midasin
KEGG ortholog K14572
Symbol: MDN1, REA1

Pathways:
Ribosome biogenesis in eukaryotes (map03008)

Functional classification:
KEGG Orthology (KO) > Brite Hierarchies > Protein families: genetic information processing > Ribosome biogenesis
Ribosome biogenesis > Eukaryotic type > Pre-60S particles > Other pre-60S particles

Genes in model organisms:
Homo sapiens (human): MDN1
Mus musculus (house mouse): Mdn1
Drosophila melanogaster (fruit fly): CG13185
Caenorhabditis elegans (nematode): F55F10.1
Saccharomyces cerevisiae (budding yeast): REA1
Arabidopsis thaliana (thale cress): AT1G67120
Rattus norvegicus (rat): Mdn1
Danio rerio (zebrafish): mdn1
Schizosaccharomyces pombe (fission yeast): mdn1
Oryza sativa japonica (Japanese rice): 4348797

References:
Galani K et al. Rea1, a dynein-related nuclear AAA-ATPase, is involved in late rRNA processing and nuclear export of 60 S subunits. J Biol Chem 279:55411-8 (2004) doi:10.1074/jbc.M406876200
Bassler J et al. The AAA-ATPase Rea1 drives removal of biogenesis factors during multiple stages of 60S ribosome assembly. Mol Cell 38:712-21 (2010) doi:10.1016/j.molcel.2010.05.024
